# Poly(A) polymerase beta (Testis specific) (gene PAPOLB, UniProt A4D1Z6, HMDBP09385, locus 7p22.1)

Organism: Homo sapiens
Type: enzyme
Location: Cytoplasmic
General function: Involved in nucleotidyltransferase activity
Domains: NTP_transf_2 (PF01909), PAP_central; (PF04928), PAP_RNA-bind (PF04926)

## Associated metabolites
Pyrophosphate; Adenosine triphosphate; Phosphate

## Gene Ontology
Component: organelle; membrane-bounded organelle; intracellular membrane-bounded organelle; nucleus
Function: adenylyltransferase activity; rna binding; nucleotidyltransferase activity; catalytic activity; polynucleotide adenylyltransferase activity; transferase activity, transferring phosphorus-containing groups; nucleic acid binding; transferase activity; binding
Process: metabolic process; biosynthetic process; macromolecule metabolic process; cellular macromolecule metabolic process; rna metabolic process; rna 3'-end processing; macromolecule biosynthetic process; cellular macromolecule biosynthetic process; rna processing; transcription; rna polyadenylation

## References
PMID 12690205